An enzyme

Reaction
(S)-2-aminohexano-6-lactam + H2O = L-lysine

Reactions in KEGG
L-Lysine 1,6-lactam + H2O <=> L-Lysine (R00463)

Substrates
(S)-2-aminohexano-6-lactam; H2O

Products
L-lysine

This enzyme is L-lysine-lactamase.
EC 3.5.2.11
Class: Hydrolases > Acting on carbon-nitrogen bonds, other than peptide bonds > In cyclic amides
Systematic name: (S)-2-aminohexano-6-lactam lactamhydrolase
Also called: L-alpha-aminocaprolactam hydrolase; L-lysinamidase; L-lysine-1,6-lactam lactamhydrolase

Comment
Also hydrolyses L-lysinamide.

History
EC 3.5.2.11 created 1981, modified 1989

References
Fukumura T et al. Purification and properties of a novel enzyme, L-alpha-amino-epsilon-caprolactamase from Cryptococcus laurentii. FEBS Lett 89:298-300 (1978) PMID:26602
Shvyadas VK et al. Preparation and characterization of L-alpha-aminocaprolactam hydrolase from cells of Cryptococcus laurentii. Biochemistry (Moscow) 49:1268-1273 (1984)
